Organism: Mus musculus
Assembly: Homotetramer

Components:
- beta-D-fructofuranose 1,6-bisphosphate (CHEBI:28013)
- Pklr (Pyruvate kinase PKLR, UniProt P53657-1), 4 copies

EC: 2.7.1.40
Evidence: biological system reconstruction evidence based on orthology evidence used in manual assertion (ECO:0005544)

Complex: PKR pyruvate kinase complex
Complex Portal accession: CPX-3098
Also called: R-PYK pyruvate kinase complex

A pyruvate kinase that catalyzes the phosphotransfer reaction between phosphoenolpyruvate (PEP, CHEBI:18021) and ADP (CHEBI:16761), producing pyruvate (CHEBI:15361) and ATP (CHEBI:15422), the final step in glycolysis. Provides key regulation for maintaining the balance between gluconeogenesis and glycolysis. Expressed exclusively in red cells.

Properties: Allosterically activated by fructose 1,6-bisphosphate (FBP, CHEBI:28013) and low pH. Allosterically inhibited by ATP, alanine, and phenylalanine.

Gene Ontology: pyruvate kinase activity (GO:0004743); glycolytic process (GO:0006096); pyruvate kinase complex (GO:1902912)